Receptor: Pik3r3
Organism: Mus musculus
Protein name: Phosphatidylinositol 3-kinase regulatory subunit gamma

Ligands in cell-cell communication lists:
1. Rb1 (Retinoblastoma-associated protein): listed by Ding 2016